PathWhiz transport with no transporter recorded (Mus musculus)

PE(15:0/20:3(5Z,8Z,11Z)): Mitochondrial Inner Membrane => Mitochondrial membrane
PE(15:0/20:3(5Z,8Z,11Z)): Endoplasmic Reticulum Membrane => Mitochondrial membrane
PC(15:0/20:3(5Z,8Z,11Z)): Endoplasmic Reticulum Membrane <=> Mitochondrial membrane
PE(15:0/20:3(8Z,11Z,14Z)): Mitochondrial Inner Membrane => Mitochondrial membrane
PE(15:0/20:3(8Z,11Z,14Z)): Endoplasmic Reticulum Membrane => Mitochondrial membrane
PC(15:0/20:3(8Z,11Z,14Z)): Endoplasmic Reticulum Membrane <=> Mitochondrial membrane
PE(15:0/20:4(5Z,8Z,11Z,14Z)): Mitochondrial Inner Membrane => Mitochondrial membrane
PE(15:0/20:4(5Z,8Z,11Z,14Z)): Endoplasmic Reticulum Membrane => Mitochondrial membrane
PC(15:0/20:4(5Z,8Z,11Z,14Z)): Endoplasmic Reticulum Membrane <=> Mitochondrial membrane
PE(15:0/20:4(8Z,11Z,14Z,17Z)): Mitochondrial Inner Membrane => Mitochondrial membrane
PE(15:0/20:4(8Z,11Z,14Z,17Z)): Endoplasmic Reticulum Membrane => Mitochondrial membrane
PC(15:0/20:4(8Z,11Z,14Z,17Z)): Endoplasmic Reticulum Membrane <=> Mitochondrial membrane
PE(15:0/20:5(5Z,8Z,11Z,14Z,17Z)): Mitochondrial Inner Membrane => Mitochondrial membrane
PE(15:0/20:5(5Z,8Z,11Z,14Z,17Z)): Endoplasmic Reticulum Membrane => Mitochondrial membrane
PC(15:0/20:5(5Z,8Z,11Z,14Z,17Z)): Endoplasmic Reticulum Membrane <=> Mitochondrial membrane
PE(15:0/22:0): Mitochondrial Inner Membrane => Mitochondrial membrane
PE(15:0/22:0): Endoplasmic Reticulum Membrane => Mitochondrial membrane
PC(15:0/22:0): Endoplasmic Reticulum Membrane <=> Mitochondrial membrane
PE(15:0/22:1(13Z)): Mitochondrial Inner Membrane => Mitochondrial membrane
PE(15:0/22:1(13Z)): Endoplasmic Reticulum Membrane => Mitochondrial membrane
PC(15:0/22:1(13Z)): Endoplasmic Reticulum Membrane <=> Mitochondrial membrane
PE(15:0/22:2(13Z,16Z)): Mitochondrial Inner Membrane => Mitochondrial membrane
PE(15:0/22:2(13Z,16Z)): Endoplasmic Reticulum Membrane => Mitochondrial membrane
PC(15:0/22:2(13Z,16Z)): Endoplasmic Reticulum Membrane <=> Mitochondrial membrane
PE(15:0/22:4(7Z,10Z,13Z,16Z)): Mitochondrial Inner Membrane => Mitochondrial membrane
PE(15:0/22:4(7Z,10Z,13Z,16Z)): Endoplasmic Reticulum Membrane => Mitochondrial membrane
PC(15:0/22:4(7Z,10Z,13Z,16Z)): Endoplasmic Reticulum Membrane <=> Mitochondrial membrane
PE(15:0/22:5(4Z,7Z,10Z,13Z,16Z)): Mitochondrial Inner Membrane => Mitochondrial membrane
PE(15:0/22:5(4Z,7Z,10Z,13Z,16Z)): Endoplasmic Reticulum Membrane => Mitochondrial membrane
PC(15:0/22:5(4Z,7Z,10Z,13Z,16Z)): Endoplasmic Reticulum Membrane <=> Mitochondrial membrane
PE(15:0/22:5(7Z,10Z,13Z,16Z,19Z)): Mitochondrial Inner Membrane => Mitochondrial membrane
PE(15:0/22:5(7Z,10Z,13Z,16Z,19Z)): Endoplasmic Reticulum Membrane => Mitochondrial membrane
PC(15:0/22:5(7Z,10Z,13Z,16Z,19Z)): Endoplasmic Reticulum Membrane <=> Mitochondrial membrane
PE(15:0/22:6(4Z,7Z,10Z,13Z,16Z,19Z)): Mitochondrial Inner Membrane => Mitochondrial membrane
PE(15:0/22:6(4Z,7Z,10Z,13Z,16Z,19Z)): Endoplasmic Reticulum Membrane => Mitochondrial membrane
PC(15:0/22:6(4Z,7Z,10Z,13Z,16Z,19Z)): Endoplasmic Reticulum Membrane <=> Mitochondrial membrane
PE(15:0/24:0): Mitochondrial Inner Membrane => Mitochondrial membrane
PE(15:0/24:0): Endoplasmic Reticulum Membrane => Mitochondrial membrane
PC(15:0/24:0): Endoplasmic Reticulum Membrane <=> Mitochondrial membrane
PE(15:0/24:1(15Z)): Mitochondrial Inner Membrane => Mitochondrial membrane
PE(15:0/24:1(15Z)): Endoplasmic Reticulum Membrane => Mitochondrial membrane
PC(15:0/24:1(15Z)): Endoplasmic Reticulum Membrane <=> Mitochondrial membrane
PE(16:0/16:1(9Z)): Mitochondrial Inner Membrane => Mitochondrial membrane
PE(16:0/16:1(9Z)): Endoplasmic Reticulum Membrane => Mitochondrial membrane
PC(16:0/16:1(9Z)): Endoplasmic Reticulum Membrane <=> Mitochondrial membrane
PE(16:0/18:0): Mitochondrial Inner Membrane => Mitochondrial membrane
PE(16:0/18:0): Endoplasmic Reticulum Membrane => Mitochondrial membrane
PC(16:0/18:0): Endoplasmic Reticulum Membrane <=> Mitochondrial membrane
PE(16:0/18:1(11Z)): Mitochondrial Inner Membrane => Mitochondrial membrane
PE(16:0/18:1(11Z)): Endoplasmic Reticulum Membrane => Mitochondrial membrane
PC(16:0/18:1(11Z)): Endoplasmic Reticulum Membrane <=> Mitochondrial membrane
PE(16:0/18:1(9Z)): Mitochondrial Inner Membrane => Mitochondrial membrane
PE(16:0/18:1(9Z)): Endoplasmic Reticulum Membrane => Mitochondrial membrane
PC(16:0/18:1(9Z)): Endoplasmic Reticulum Membrane <=> Mitochondrial membrane
PE(16:0/18:2(9Z,12Z)): Mitochondrial Inner Membrane => Mitochondrial membrane
PE(16:0/18:2(9Z,12Z)): Endoplasmic Reticulum Membrane => Mitochondrial membrane
PC(16:0/18:2(9Z,12Z)): Endoplasmic Reticulum Membrane <=> Mitochondrial membrane
PE(16:0/18:3(6Z,9Z,12Z)): Mitochondrial Inner Membrane => Mitochondrial membrane
PE(16:0/18:3(6Z,9Z,12Z)): Endoplasmic Reticulum Membrane => Mitochondrial membrane
PC(16:0/18:3(6Z,9Z,12Z)): Endoplasmic Reticulum Membrane <=> Mitochondrial membrane
PE(16:0/18:3(9Z,12Z,15Z)): Mitochondrial Inner Membrane => Mitochondrial membrane
PE(16:0/18:3(9Z,12Z,15Z)): Endoplasmic Reticulum Membrane => Mitochondrial membrane
PC(16:0/18:3(9Z,12Z,15Z)): Endoplasmic Reticulum Membrane <=> Mitochondrial membrane
PE(16:0/18:4(6Z,9Z,12Z,15Z)): Mitochondrial Inner Membrane => Mitochondrial membrane
PE(16:0/18:4(6Z,9Z,12Z,15Z)): Endoplasmic Reticulum Membrane => Mitochondrial membrane
PC(16:0/18:4(6Z,9Z,12Z,15Z)): Endoplasmic Reticulum Membrane <=> Mitochondrial membrane
PE(16:0/20:0): Mitochondrial Inner Membrane => Mitochondrial membrane
PE(16:0/20:0): Endoplasmic Reticulum Membrane => Mitochondrial membrane
PC(16:0/20:0): Endoplasmic Reticulum Membrane <=> Mitochondrial membrane
PE(16:0/20:1(11Z)): Mitochondrial Inner Membrane => Mitochondrial membrane
PE(16:0/20:1(11Z)): Endoplasmic Reticulum Membrane => Mitochondrial membrane
PC(16:0/20:1(11Z)): Endoplasmic Reticulum Membrane <=> Mitochondrial membrane
PE(16:0/20:2(11Z,14Z)): Mitochondrial Inner Membrane => Mitochondrial membrane
PE(16:0/20:2(11Z,14Z)): Endoplasmic Reticulum Membrane => Mitochondrial membrane
PC(16:0/20:2(11Z,14Z)): Endoplasmic Reticulum Membrane <=> Mitochondrial membrane
PE(16:0/20:3(5Z,8Z,11Z)): Mitochondrial Inner Membrane => Mitochondrial membrane
PE(16:0/20:3(5Z,8Z,11Z)): Endoplasmic Reticulum Membrane => Mitochondrial membrane
PC(16:0/20:3(5Z,8Z,11Z)): Endoplasmic Reticulum Membrane <=> Mitochondrial membrane
PE(16:0/20:3(8Z,11Z,14Z)): Mitochondrial Inner Membrane => Mitochondrial membrane
PE(16:0/20:3(8Z,11Z,14Z)): Endoplasmic Reticulum Membrane => Mitochondrial membrane
PC(16:0/20:3(8Z,11Z,14Z)): Endoplasmic Reticulum Membrane <=> Mitochondrial membrane
PE(16:0/20:4(5Z,8Z,11Z,14Z)): Mitochondrial Inner Membrane => Mitochondrial membrane
PE(16:0/20:4(5Z,8Z,11Z,14Z)): Endoplasmic Reticulum Membrane => Mitochondrial membrane
PC(16:0/20:4(5Z,8Z,11Z,14Z)): Endoplasmic Reticulum Membrane <=> Mitochondrial membrane
PE(16:0/20:4(8Z,11Z,14Z,17Z)): Mitochondrial Inner Membrane => Mitochondrial membrane
PE(16:0/20:4(8Z,11Z,14Z,17Z)): Endoplasmic Reticulum Membrane => Mitochondrial membrane
PC(16:0/20:4(8Z,11Z,14Z,17Z)): Endoplasmic Reticulum Membrane <=> Mitochondrial membrane
PE(16:0/20:5(5Z,8Z,11Z,14Z,17Z)): Mitochondrial Inner Membrane => Mitochondrial membrane
PE(16:0/20:5(5Z,8Z,11Z,14Z,17Z)): Endoplasmic Reticulum Membrane => Mitochondrial membrane
PC(16:0/20:5(5Z,8Z,11Z,14Z,17Z)): Endoplasmic Reticulum Membrane <=> Mitochondrial membrane
PE(16:0/22:0): Mitochondrial Inner Membrane => Mitochondrial membrane
PE(16:0/22:0): Endoplasmic Reticulum Membrane => Mitochondrial membrane
PC(16:0/22:0): Endoplasmic Reticulum Membrane <=> Mitochondrial membrane
PE(16:0/22:1(13Z)): Mitochondrial Inner Membrane => Mitochondrial membrane
PE(16:0/22:1(13Z)): Endoplasmic Reticulum Membrane => Mitochondrial membrane
PC(16:0/22:1(13Z)): Endoplasmic Reticulum Membrane <=> Mitochondrial membrane
PE(16:0/22:2(13Z,16Z)): Mitochondrial Inner Membrane => Mitochondrial membrane
PE(16:0/22:2(13Z,16Z)): Endoplasmic Reticulum Membrane => Mitochondrial membrane
PC(16:0/22:2(13Z,16Z)): Endoplasmic Reticulum Membrane <=> Mitochondrial membrane
PE(16:0/22:4(7Z,10Z,13Z,16Z)): Mitochondrial Inner Membrane => Mitochondrial membrane
PE(16:0/22:4(7Z,10Z,13Z,16Z)): Endoplasmic Reticulum Membrane => Mitochondrial membrane
PC(16:0/22:4(7Z,10Z,13Z,16Z)): Endoplasmic Reticulum Membrane <=> Mitochondrial membrane
PE(16:0/22:5(4Z,7Z,10Z,13Z,16Z)): Mitochondrial Inner Membrane => Mitochondrial membrane
PE(16:0/22:5(4Z,7Z,10Z,13Z,16Z)): Endoplasmic Reticulum Membrane => Mitochondrial membrane
PC(16:0/22:5(4Z,7Z,10Z,13Z,16Z)): Endoplasmic Reticulum Membrane <=> Mitochondrial membrane
PE(16:0/22:5(7Z,10Z,13Z,16Z,19Z)): Mitochondrial Inner Membrane => Mitochondrial membrane
PE(16:0/22:5(7Z,10Z,13Z,16Z,19Z)): Endoplasmic Reticulum Membrane => Mitochondrial membrane
PC(16:0/22:5(7Z,10Z,13Z,16Z,19Z)): Endoplasmic Reticulum Membrane <=> Mitochondrial membrane